Organism: Homo sapiens
Source: CORUM
Cell line: HEK293 cells
Purification: coimmunoprecipitation; fluorescence microscopy
Reference: PMID 22178883

Subunits (2):
- ANO1 (anoctamin 1): Anoctamin-1
- CFTR (CF transmembrane conductance regulator): Cystic fibrosis transmembrane conductance regulator

Complex: ANO1-CFTR complex
TMEM16A is shown to be essential for proper activation and membrane expression of CFTR. This intimate regulatory relationship is the cause for the functional overlap of CFTR and Ca2+-dependent chloride transport (PMID: 289635029).
Functions: regulation of chloride transport
